Reaction: PMF (MNXM01) [side 1] + Lys-Trp-Arg (MNXM744787) [side 1] = PMF (MNXM01) [side 2] + Lys-Trp-Arg (MNXM744787) [side 2]
Mass and charge balanced. Transport between compartments.
Compounds:
- PMF (MNXM01; mnx:PMF), H, charge 1, SMILES [H+]
- Lys-Trp-Arg (MNXM744787; chebi:160336), C23H36N8O4, charge 0, SMILES NCCCC[C@H](N)C(=O)N[C@@H](CC1=CNC2=C1C=CC=C2)C(=O)N[C@@H](CCCN=C(N)N)C(=O)O

The same reaction in each source database:
- BiGG: H+ [cytosol] + Lysyl-Tryptophanyl-Arginine [cytosol] = H+ [extracellular] + Lysyl-Tryptophanyl-Arginine [extracellular]
- VMH: h [extracellular] + Lysyl-Tryptophanyl-Arginine [extracellular] => h [cytosol] + Lysyl-Tryptophanyl-Arginine [cytosol]

Names: Transport of LysTrpArg, Extracellular

Source identifiers: BiGG LYSTRPARGt, VMH LYSTRPARGt
MetaNetX MNXR159503
